Charged-GLY-tRNAs (cpd26695) in ModelSEED biochemistry

formula C30H38N12O22P3R, charge -2; SMILES *OP(=O)([O-])OC[C@H]1O[C@@H](n2ccc(N)nc2=O)[C@H](O)[C@@H]1OP(=O)([O-])OC[C@H]1O[C@@H](n2ccc(N)nc2=O)[C@H](O)[C@@H]1OP(=O)([O-])OC[C@H]1O[C@@H](n2cnc3c(N)ncnc32)[C@H](O)[C@@H]1OC(=O)C[NH3+]

Synonyms: a glycyl-[tRNAAla]; a glycyl-[tRNAGly]; glycyl-tRNA(Ala); glycyl-tRNAAla

MetaCyc Charged-GLY-tRNAs, glycyl-tRNAAla

Formed in:
- ATP + Glycine + GLY-tRNAs <=> PPi + AMP + H+ + Charged-GLY-tRNAs (rxn19854, EC 6.1.1.14)
Consumed in:
- GlcNAc-(1->4)-MurNAc(oyl-L-Ala-gamma-D-iGln-L-Lys-D-Ala-D-Ala)-diphosphoundecaprenol + Charged-GLY-tRNAs <=> GlcNAc-(1->4)-MurNAc(oyl-L-Ala-gamma-D-iGln-L-Lys-(Gly)-D-Ala-D-Ala)-diphosphoundecaprenol + GLY-tRNAs (rxn21614, EC 2.3.2.16)
- GlcNAc-(1->4)-MurNAc(oyl-L-Ala-gamma-D-iGln-L-Lys-(Gly)-D-Ala-D-Ala)-diphosphoundecaprenol + 2 Charged-GLY-tRNAs <=> GlcNAc-(1->4)-MurNAc(oyl-L-Ala-gamma-D-iGln-L-Lys-(Gly)3-D-Ala-D-Ala)-diphosphoundecaprenol + 2 GLY-tRNAs (rxn21615, EC 2.3.2.17)
- GlcNAc-(1->4)-MurNAc(oyl-L-Ala-gamma-D-iGln-L-Lys-(Gly)3-D-Ala-D-Ala)-diphosphoundecaprenol + 2 Charged-GLY-tRNAs <=> GlcNAc-(1->4)-MurNAc(oyl-L-Ala-gamma-D-Glu-L-Lys-(Gly)5-D-Ala-D-Ala)-diphosphoundecaprenol + 2 GLY-tRNAs (rxn21616, EC 2.3.2.18)
- H+ + [1-(2-amino-4-methylpentanamido)ethenyl]phosphonate + Charged-GLY-tRNAs <=> desmethyl dehydrophos + GLY-tRNAs (rxn22314, EC 2.3.2.-)
- H2O + Charged-GLY-tRNAs <=> Glycine + ALA-tRNAs (rxn44852)
- H2O + Charged-GLY-tRNAs <=> Glycine + H+ + tRNA(Ala) (rxn53557)
- H+ + Charged-GLY-tRNAs + 1-[(2S)-2-amino-4-methylpentanamido]ethenyl(methoxy)phosphinate <=> A53868 + GLY-tRNAs (rxn60440)